1-(isopropylamino)-3-((4-propenyl-2-methoxy)phenoxy)-2-propanol
Cavia, Comparative Toxicogenomics Database, MeSH C121954

Interactions in context:
- 1-(isopropylamino)-3-((4-propenyl-2-methoxy)phenoxy)-2-propanol binds to and results in decreased activity of ADRB1 protein (PMID 10440531)
